Igsf8 (MGI:MGI:2154090)
GO-CAM causal activity model. Organism: Mus musculus.

Annotated activities:
- Igsf8 acts causally upstream of or within regulation of cell motility (occurs in T cell) [genetic interaction: PMID 11673522]
- Igsf8 has protein binding; input Cd81 [physical interaction: PMID 11504738]
- Igsf8 has protein binding; input Cd9; occurs in main olfactory bulb [physical interaction: PMID 22687584]
- Igsf8 has protein binding; input Cd9 [physical interaction: PMID 11504738]
- Igsf8 has protein binding; input Cd81; occurs in T cell [physical interaction: PMID 11673522]
Other statements:
- Igsf8 (located in axon (part of olfactory receptor cell)) [direct assay: PMID 22687584]
- Igsf8 (located in membrane) [sequence similarity: PMID 11504738]
- Igsf8 (located in synapse (part of main olfactory bulb)) [direct assay: PMID 22687584]